Pathway figure: Network of miR-93 and miR-21 with putative target genes of important signaling pathways from KEGG enrichment analysis
Paper: Differential Expression of miR-93 and miR-21 in Granulosa Cells and Follicular Fluid of Polycystic Ovary Syndrome Associating with Different Phenotypes. Mohammad Naji, et al. Sci Rep. 2017;7:14671. PMC5676684, F6
Possible Homo sapiens genes, matched automatically to the figure's text: RRAS2, THBS1, SP1, SPDYA, EGFR, PDGFA, GNG12, PRICKLE2, MEF2C, NF1, PTPN11, PIK3R1, CRKL, TBL1XR1, RASA1, NTRK2, ZFYVE16, SOCS3, CTNNB1, PRKCA, ATF2, SMAD4, VANGL1, CRK, TFDP1, RPS6KA1, YWHAZ, CUL1, BMP8B, PTPRE, AKT3, SOS1, STK4, RHOA, APC, SMURF1, PRKAR2B, INSR, ROCK2, PPP3CB, PRKACB, PPM1A, SFRP1, SH2B3, FBXW11, RAPGEF2, MRAS, PPM1B, PHKA2, TBL1X, RBL1, YWHAQ, INHBA, CACNA1C, NFATC4, PPP2CA, GYS1, EP300, KRAS, NFATC3, BAD, TAOK3, BMPR2, CTBP2, MAP2K6, MAP3K5

Caption: Network of miR-93 and miR-21 with putative target genes of important signaling pathways from KEGG enrichment analysis. The network was constructed by Cluepedia plugin in Cytoscape environment. Nodes reveal parallelogram for TGFβ signaling pathway, rectangle for MAPK signaling pathway, square for insulin signaling pathway, triangle for Wnt signaling pathway, diamond for neurotrophin signaling pathway, hexagon for miRNAs and edges for interactions.
